Candidate Homo sapiens genes, from OCR of the figure and alias matching: SMAD2, SMAD3, TRAF4, PDK1, NOX4
Candidate Mus musculus genes, from OCR of the figure and alias matching: Smad2, Smad3, Traf4, Pdk1, Nox4

Caption: Schematic representation of fibrogenesis during skeletal muscle atrophy. (A) After skeletal muscle injury, resident fibroblasts or migrated from peripheral region proliferated and differentiated into myofibroblasts to produce ECM. Mass collagen deposition replaced skeletal muscle regeneration and induced atrophy. (B) Skeletal muscle injury induced release of various cytokines activated TGF-β-dependent signaling pathway, non-canonical TGF-β pathways and oxidative stress. COX-2 promoted AKT activation by increasing its upstream signaling PDK1 and facilitating the interaction between TRAF4 and AKT and the subsequent Lys63 polyubiquitination of AKT. Inhibition of COX-2 showed significant inhibitory effect on the signaling pathway that were positive for fibrogenesis.
Paper: Silencing COX-2 blocks PDK1/TRAF4-induced AKT activation to inhibit fibrogenesis during skeletal muscle atrophy. Hongtao Chen, et al. Redox Biol. 2021 Jan;38:101774. PMC7645269, F8
Pathway figure: Fibrogenesis during skeletal muscle atrophy
